SBML model, repository KevinJChen/cellcollective: FGF pathway of Drosophila Signalling Pathways

Publication: PMID 23868318

Fig 3B from the following paper Logical modelling of Drosophila signalling pathways. Mbodj A, Junion G, Brun C, Furlong EE, Thieffry D. Mol Biosyst. 2013 Sep;9(9):2248-58. doi:10.1039/c3mb70187e

Compartments: extracellular; cytosol

Species
- Src42: symbol S_1; in extracellular; fixed. Src oncogene Gene Name: Src42A Gene ID: 35524
- Csw: symbol S_3; in extracellular; fixed. Tyrosine-protein phosphatase corkscrew (CSW) UniProt ID: P29349
- Sty: symbol S_13; in extracellular; fixed. Sprouty Protein UniProt ID: O44783 Gene Name: sty Gene ID: 38424
- Pyr: symbol S_14; in extracellular; fixed. PYR (Pyramus) a signaling molecule Gene Name: pyr Gene ID: 36255
- Bnl: symbol S_15; in extracellular; fixed. BNL Fibroblast Growth Factor (Branchless) UniProt ID: Q86NQ2 Gene Name: bnl
- Cnk: symbol S_19; in extracellular; fixed. Connector Enhancer of KSR (CNK) UniProt ID: Q7KNQ9 Gene Name: cnk Gene ID: 36952
- Ths: symbol S_20; in extracellular; fixed. Thisbe signaling molecule UniProt ID: Q6Q7I9 Gene Name: ths Gene ID: 36258
- Msk: symbol S_21; in extracellular; fixed. RPS6KA4 = ribosomal protein S6 kinase, 90kDa, polypeptide 4 UniProt ID: A0PJF8
- Ksr: symbol S_23; in extracellular; fixed. Protein Kinase Suppressor of RAS UniProt ID: Q24171 Gene Name: ksr Gene ID: 4066
- Rl: symbol S_2; in cytosol; initial 0; levels 0-1. RL (Rolled/MAPK) mitogen-activated protein kinase ERK-A UniProt ID: P40417
- Stumps: symbol S_4; in cytosol; initial 0; levels 0-1. The intracellular protein Stumps (also called Heartbroken or Stumps) UniProt ID: Q1WWH6 Gene Name: stumps
- PLCg: symbol S_5; in cytosol; initial 0; levels 0-1. PLCG1 = phospholipase C, gamma 1 UniProt ID: P19174
- Btl: symbol S_6; in cytosol; initial 0; levels 0-1. (Breathless) BTL UniProt ID: B3M3I2 Gene Name: btl
- Aop: symbol S_7; in cytosol; initial 0; levels 0-1. transcriptional Co-repressor Anterior Open
- Drk: symbol S_8; in cytosol; initial 0; levels 0-1. Downstream of receptor kinase (DRK) UniProt ID: Q08012 Gene Name: drk Gene ID: 3649
- Sos: symbol S_9; in cytosol; initial 0; levels 0-1. SOS1 = son of sevenless homolog 1 (Drosophila) UniProt ID: Q07889 Gene Name: SOS1
- Pnt: symbol S_10; in cytosol; initial 0; levels 0-1. Pointed (PNT) UniProt ID: B4HFD9 Gene Name: pnt
- Gap: symbol S_11; in cytosol; initial 0; levels 0-1. GTPase-activating protein 1 (GAP1) [fruit fly] UniProt ID: P48423 Gene Name: gap1
- Targets: symbol S_12; in cytosol; initial 0; levels 0-1. Target nodes from the paper [1]
- Htl: symbol S_16; in cytosol; initial 0; levels 0-1. Heartless, Drosophila FGF receptor) UniProt ID: Q07407 Gene Name: htl Gene ID: 4216
- Ras: symbol S_17; in cytosol; initial 0; levels 0-1. Raspberry Ras-like protein 2 (RAS) UniProt ID: P04388 Gene Name: ras
- Dsor1: symbol S_18; in cytosol; initial 0; levels 0-1. Downstream of RAF1 (DSOR1) UniProt ID: X2JAZ3 Gene Name: Dsor1 Gene ID: 31872
- Raf: symbol S_22; in cytosol; initial 0; levels 0-1. RAF1 = v-raf-1 murine leukemia viral oncogene homolog 1

Logical rules
- Rl: level 1 if S_18 = 1 and S_21 = 1; otherwise 0
   inputs: Dsor1 (activates), Msk (activates)
   Dsor1 and MSK positively regulates Rl [1, 2, 3].
- Stumps: level 1 if S_16 = 1 or S_6 = 1; otherwise 0
   inputs: Htl (activates), Btl (activates)
   Htl activates Stumps [1]. Btl activates Stumps [1].
- PLCg: level 1 if S_8 = 1; otherwise 0
   inputs: Drk (activates)
   Drk activates PLCG [1]
- Btl: level 1 if S_15 = 1; otherwise 0
   inputs: Bnl (activates)
   Bnl activates Btl [1, 2]
- Aop: level 1 if not (S_2 = 1); otherwise 0
   inputs: Rl (inhibits)
   Rl inhibits Aop [1, 2].
- Drk: level 1 if S_4 = 1 and S_3 = 1; otherwise 0
   inputs: Csw (activates), Stumps (activates)
   Csw positively regulates Drk [1]. Stumps positively regulates Drk [1, 2]
- Sos: level 1 if S_8 = 1; otherwise 0
   inputs: Drk (activates)
   Drk activates SOS [1]
- Pnt: level 1 if S_2 = 1; otherwise 0
   inputs: Rl (activates)
   Rl activates Pnt [1, 2]
- Gap: level 1 if S_5 = 1; otherwise 0
   inputs: PLCg (activates)
   PLCg activates gap [1]
- Targets: level 1 if S_10 = 1 and not (S_7 = 1); otherwise 0
   inputs: Aop (inhibits), Pnt (activates)
   Pnt activates FGF targets [1, 2, 3, 4, 5, 6, 7]. Aop inhibits Targets [1, 8].
- Htl: level 1 if S_14 = 1 or S_20 = 1; otherwise 0
   inputs: Ths (activates), Pyr (activates)
   Ths positively regulates Htl [1]. Pyr positively regulates Htl [1].
- Ras: level 1 if S_9 = 1 and S_9 = 1 or S_11 = 1 and S_9 = 1 and not (S_13 = 1) or S_13 = 1 and not (S_13 = 1) and not (S_11 = 1) and not (S_11 = 1); otherwise 0
   inputs: Sty (dual effect), Gap (dual effect), Sos (activates)
   Sos positively regulates ras [1, 2, 3]. Gap can positively and negatively regulates ras [1, 5]. Sos can positively and negatively regulates ras [1, 4].
- Dsor1: level 1 if S_22 = 1; otherwise 0
   inputs: Raf (activates)
   Raf activates Dsor1 [1, 2].
- Raf: level 1 if S_17 = 1 and S_19 = 1 and S_23 = 1 and S_1 = 1; otherwise 0
   inputs: Cnk (activates), Ras (activates), Ksr (activates), Src42 (activates)
   Ras activates raf in conjunction with Cnk, Ksr, and Src42 [1, 2, 3,4 ,5, 6, 7, 8, 9, 10, 11, 12, 13, 14, 15, 16].